EC 1.1.1.146: 11beta-hydroxysteroid dehydrogenase (BRENDA) (part 10 of 15)

Zhang, X.; Zhou, Z.; Yang, H.; Chen, J.; Feng, Y.; Du, L.; Leng, Y.; Shen, J. 4-(Phenylsulfonamidomethyl)benzamides as potent and selective inhibitors of the 11beta-hydroxysteroid dehydrogenase type 1 with efficacy in diabetic ob/ob mice (2009), Bioorg. Med. Chem. Lett., 19, 4455-4458.
Organisms: Homo sapiens, Mus musculus
IC50: 0.000002 mM for 4-([[(3-chlorophenyl)sulfonyl]amino]methyl)-N-cycloheptyl-N-methylbenzamide (pH not specified in the publication, temperature not specified in the publication) [Mus musculus]; 0.000002 mM for 4-([[(3-chlorophenyl)sulfonyl]amino]methyl)-N-cycloheptyl-N-propylbenzamide (pH not specified in the publication, temperature not specified in the publication) [Mus musculus, Homo sapiens]; 0.000002 mM for N-butyl-4-([[(3-chlorophenyl)sulfonyl]amino]methyl)-N-cycloheptylbenzamide (pH not specified in the publication, temperature not specified in the publication) [Mus musculus]; 0.000008 mM for glycyrrhizic acid (pH not specified in the publication, temperature not specified in the publication) [Mus musculus]; 0.00001 mM for glycyrrhizic acid (pH not specified in the publication, temperature not specified in the publication) [Homo sapiens]; 0.00001 mM for 4-([[(3-chlorophenyl)sulfonyl]amino]methyl)-N-(tricyclo[3.3.1.13,7]dec-1-yl)benzamide (pH not specified in the publication, temperature not specified in the publication) [Mus musculus]; 0.000014 mM for 4-([[(3-chlorophenyl)sulfonyl]amino]methyl)-N-(tricyclo[3.3.1.13,7]dec-1-yl)benzamide (pH not specified in the publication, temperature not specified in the publication) [Homo sapiens]; 0.000015 mM for 4-([[(3-chlorophenyl)sulfonyl]amino]methyl)-N-cycloheptylbenzamide (pH not specified in the publication, temperature not specified in the publication) [Mus musculus]; 0.000047 mM for N-butyl-4-([[(3-chlorophenyl)sulfonyl]amino]methyl)-N-cycloheptylbenzamide (pH not specified in the publication, temperature not specified in the publication) [Homo sapiens]; 0.000049 mM for 4-([[(3-chlorophenyl)sulfonyl]amino]methyl)-N-cycloheptylbenzamide (pH not specified in the publication, temperature not specified in the publication) [Homo sapiens]; 0.000131 mM for 3-chloro-N-[4-(piperidin-1-ylcarbonyl)benzyl]benzenesulfonamide (pH not specified in the publication, temperature not specified in the publication) [Mus musculus]; 0.000302 mM for 4-([[(3-chlorophenyl)sulfonyl]amino]methyl)-N-cyclohexylbenzamide (pH not specified in the publication, temperature not specified in the publication) [Mus musculus]; 0.000395 mM for 4-([[(3-chlorophenyl)sulfonyl]amino]methyl)-N,N-diethylbenzamide (pH not specified in the publication, temperature not specified in the publication) [Mus musculus]; 0.000411 mM for 4-([[(3-chlorophenyl)sulfonyl]amino]methyl)-N-cyclohexylbenzamide (pH not specified in the publication, temperature not specified in the publication) [Homo sapiens]; 0.00048 mM for 3-chloro-N-[4-(pyrrolidin-1-ylcarbonyl)benzyl]benzenesulfonamide (pH not specified in the publication, temperature not specified in the publication) [Mus musculus]; 0.000576 mM for 3-chloro-N-(4-[[(2R,6S)-2,6-dimethylmorpholin-4-yl]carbonyl]benzyl)benzenesulfonamide (pH not specified in the publication, temperature not specified in the publication) [Mus musculus]; 0.000638 mM for 4-([[(3-chlorophenyl)sulfonyl]amino]methyl)-N-cycloheptyl-N-methylbenzamide (pH not specified in the publication, temperature not specified in the publication) [Homo sapiens]; 0.000647 mM for 3-chloro-N-[4-(piperidin-1-ylcarbonyl)benzyl]benzenesulfonamide (pH not specified in the publication, temperature not specified in the publication) [Homo sapiens]; 0.000732 mM for 4-([[(3-chlorophenyl)sulfonyl]amino]methyl)-N-cyclopentylbenzamide (pH not specified in the publication, temperature not specified in the publication) [Mus musculus]; 0.001024 mM for 3-chloro-N-(4-[[(2R,6S)-2,6-dimethylmorpholin-4-yl]carbonyl]benzyl)-4-fluorobenzenesulfonamide (pH not specified in the publication, temperature not specified in the publication) [Mus musculus]; 0.00113 mM for 2-chloro-N-(4-[[(2R,6S)-2,6-dimethylmorpholin-4-yl]carbonyl]benzyl)benzenesulfonamide (pH not specified in the publication, temperature not specified in the publication) [Homo sapiens]; 0.001208 mM for N-(4-[[(2R,6S)-2,6-dimethylmorpholin-4-yl]carbonyl]benzyl)-3-(trifluoromethyl)benzenesulfonamide (pH not specified in the publication, temperature not specified in the publication) [Homo sapiens]
IC50: 0.001319 mM for 3-chloro-N-[4-[(4-methylpiperazin-1-yl)carbonyl]benzyl]benzenesulfonamide (pH not specified in the publication, temperature not specified in the publication) [Mus musculus]; 0.001404 mM for 4-chloro-N-(4-[[(2R,6S)-2,6-dimethylmorpholin-4-yl]carbonyl]benzyl)benzenesulfonamide (pH not specified in the publication, temperature not specified in the publication) [Mus musculus]; 0.001672 mM for 3-chloro-N-(4-[[(2R,6S)-2,6-dimethylmorpholin-4-yl]carbonyl]benzyl)benzenesulfonamide (pH not specified in the publication, temperature not specified in the publication) [Homo sapiens]; 0.001733 mM for 3-chloro-N-[4-(pyrrolidin-1-ylcarbonyl)benzyl]benzenesulfonamide (pH not specified in the publication, temperature not specified in the publication) [Homo sapiens]; 0.002106 mM for 4-([[(3-chlorophenyl)sulfonyl]amino]methyl)-N,N-diethylbenzamide (pH not specified in the publication, temperature not specified in the publication) [Homo sapiens]; 0.002631 mM for 3-chloro-N-(4-[[(2R,6S)-2,6-dimethylmorpholin-4-yl]carbonyl]benzyl)-4-fluorobenzenesulfonamide (pH not specified in the publication, temperature not specified in the publication) [Homo sapiens]; 0.002698 mM for 4-chloro-N-(4-[[(2R,6S)-2,6-dimethylmorpholin-4-yl]carbonyl]benzyl)benzenesulfonamide (pH not specified in the publication, temperature not specified in the publication) [Homo sapiens]; 0.003379 mM for 3-chloro-N-[4-(morpholin-4-ylcarbonyl)benzyl]benzenesulfonamide (pH not specified in the publication, temperature not specified in the publication) [Mus musculus]; 0.005614 mM for N-(4-[[(2R,6S)-2,6-dimethylmorpholin-4-yl]carbonyl]benzyl)-3-(trifluoromethyl)benzenesulfonamide (pH not specified in the publication, temperature not specified in the publication) [Mus musculus]; 0.005843 mM for 2-chloro-N-(4-[[(2R,6S)-2,6-dimethylmorpholin-4-yl]carbonyl]benzyl)benzenesulfonamide (pH not specified in the publication, temperature not specified in the publication) [Mus musculus]; 0.008512 mM for 4-([[(3-chlorophenyl)sulfonyl]amino]methyl)-N-cyclopentylbenzamide (pH not specified in the publication, temperature not specified in the publication) [Homo sapiens]; 0.01449 mM for 3-chloro-N-[4-(morpholin-4-ylcarbonyl)benzyl]benzenesulfonamide (pH not specified in the publication, temperature not specified in the publication) [Homo sapiens]; 0.0159 mM for 3-chloro-N-[4-[(4-methylpiperazin-1-yl)carbonyl]benzyl]benzenesulfonamide (pH not specified in the publication, temperature not specified in the publication) [Homo sapiens]
Source tissue: adipose tissue [Mus musculus, Homo sapiens]; liver [Mus musculus, Homo sapiens]
Names used: 11beta-hydroxysteroid dehydrogenase type 1 [Mus musculus, Homo sapiens]

Kim, S.H.; Ramu, R.; Kwon, S.W.; Lee, S.H.; Kim, C.H.; Kang, S.K.; Rhee, S.D.; Bae, M.A.; Ahn, S.H.; Ha, D.C.; Cheon, H.G.; Kim, K.Y.; Ahn, J.H. Discovery of cyclicsulfonamide derivatives as 11beta-hydroxysteroid dehydrogenase 1 inhibitors (2010), Bioorg. Med. Chem. Lett., 20, 1065-1069.
Organisms: Homo sapiens, Mus musculus
Substrates and products: cortisone + NADPH + H+ -> cortisol + NADP+ [Mus musculus, Homo sapiens]
Inhibitors (-): (2-benzyl-4-hydroxy-1,1-dioxido-2H-1,2-benzothiazin-3-yl)(phenyl)methanone [Homo sapiens]; (4-hydroxy-1,1-dioxido-2H-1,2-benzothiazin-3-yl)(phenyl)methanone [Homo sapiens]; (4-hydroxy-2-methyl-1,1-dioxido-2H-1,2-benzothiazin-3-yl)(phenyl)methanone [Homo sapiens]; 2-(3-benzoyl-4-hydroxy-1,1-dioxido-2H-1,2-benzothiazin-2-yl)-1-(4-nitrophenyl)ethanone [Homo sapiens]; 2-(3-benzoyl-4-hydroxy-1,1-dioxido-2H-1,2-benzothiazin-2-yl)-1-(biphenyl-4-yl)ethanone [Homo sapiens]; 2-(3-benzoyl-4-hydroxy-1,1-dioxido-2H-1,2-benzothiazin-2-yl)-1-phenylethanone [Homo sapiens, Mus musculus]; 2-[(3-benzoyl-2-methyl-1,1-dioxido-2H-1,2-benzothiazin-4-yl)oxy]-1-phenylethanone [Homo sapiens]; 3-benzoyl-1,1-dioxido-2-(2-oxo-2-phenylethyl)-2H-1,2-benzothiazin-4-yl trifluoromethanesulfonate [Homo sapiens]; 4-[(3-benzoyl-4-hydroxy-1,1-dioxido-2H-1,2-benzothiazin-2-yl)acetyl]benzoic acid [Homo sapiens]; 4-[(3-benzoyl-4-hydroxy-1,1-dioxido-2H-1,2-benzothiazin-2-yl)acetyl]benzonitrile [Homo sapiens, Mus musculus]; carbenoxolone [Homo sapiens]; ethyl 4-hydroxy-2-(2-oxo-2-phenylethyl)-2H-1,2-benzothiazine-3-carboxylate 1,1-dioxide [Homo sapiens]; ethyl 4-hydroxy-2-methyl-2H-1,2-benzothiazine-3-carboxylate 1,1-dioxide [Homo sapiens]; methyl 4-[(3-benzoyl-4-hydroxy-1,1-dioxido-2H-1,2-benzothiazin-2-yl)acetyl]benzoate [Homo sapiens]; [4-hydroxy-1,1-dioxido-2-(2-phenylethyl)-2H-1,2-benzothiazin-3-yl](phenyl)methanone [Homo sapiens]
IC50: 0.000028 mM for 2-(3-benzoyl-4-hydroxy-1,1-dioxido-2H-1,2-benzothiazin-2-yl)-1-(biphenyl-4-yl)ethanone (pH not specified in the publication, temperature not specified in the publication) [Homo sapiens]; 0.00003 mM for 2-(3-benzoyl-4-hydroxy-1,1-dioxido-2H-1,2-benzothiazin-2-yl)-1-(4-nitrophenyl)ethanone (pH not specified in the publication, temperature not specified in the publication) [Homo sapiens]; 0.000031 mM for 2-(3-benzoyl-4-hydroxy-1,1-dioxido-2H-1,2-benzothiazin-2-yl)-1-phenylethanone (pH not specified in the publication, temperature not specified in the publication) [Homo sapiens]; 0.000031 mM for methyl 4-[(3-benzoyl-4-hydroxy-1,1-dioxido-2H-1,2-benzothiazin-2-yl)acetyl]benzoate (pH not specified in the publication, temperature not specified in the publication) [Homo sapiens]; 0.00004 mM for 4-[(3-benzoyl-4-hydroxy-1,1-dioxido-2H-1,2-benzothiazin-2-yl)acetyl]benzonitrile (pH not specified in the publication, temperature not specified in the publication) [Homo sapiens]; 0.000234 mM for [4-hydroxy-1,1-dioxido-2-(2-phenylethyl)-2H-1,2-benzothiazin-3-yl](phenyl)methanone (pH not specified in the publication, temperature not specified in the publication) [Homo sapiens]; 0.000254 mM for (2-benzyl-4-hydroxy-1,1-dioxido-2H-1,2-benzothiazin-3-yl)(phenyl)methanone (pH not specified in the publication, temperature not specified in the publication) [Homo sapiens]; 0.000388 mM for (4-hydroxy-2-methyl-1,1-dioxido-2H-1,2-benzothiazin-3-yl)(phenyl)methanone (pH not specified in the publication, temperature not specified in the publication) [Homo sapiens]; 0.0005 mM for carbenoxolone (pH not specified in the publication, temperature not specified in the publication) [Homo sapiens]; 0.000547 mM for 2-[(3-benzoyl-2-methyl-1,1-dioxido-2H-1,2-benzothiazin-4-yl)oxy]-1-phenylethanone (pH not specified in the publication, temperature not specified in the publication) [Homo sapiens]; 0.00072 mM for 4-[(3-benzoyl-4-hydroxy-1,1-dioxido-2H-1,2-benzothiazin-2-yl)acetyl]benzoic acid (pH not specified in the publication, temperature not specified in the publication) [Homo sapiens]; 0.00074 mM for 3-benzoyl-1,1-dioxido-2-(2-oxo-2-phenylethyl)-2H-1,2-benzothiazin-4-yl trifluoromethanesulfonate (pH not specified in the publication, temperature not specified in the publication) [Homo sapiens]; 0.003 mM for ethyl 4-hydroxy-2-(2-oxo-2-phenylethyl)-2H-1,2-benzothiazine-3-carboxylate 1,1-dioxide (pH not specified in the publication, temperature not specified in the publication) [Homo sapiens]; 0.0045 mM for ethyl 4-hydroxy-2-methyl-2H-1,2-benzothiazine-3-carboxylate 1,1-dioxide (pH not specified in the publication, temperature not specified in the publication) [Homo sapiens]; 0.0078 mM for 2-(3-benzoyl-4-hydroxy-1,1-dioxido-2H-1,2-benzothiazin-2-yl)-1-phenylethanone (pH not specified in the publication, temperature not specified in the publication) [Mus musculus]; 0.009 mM for 4-[(3-benzoyl-4-hydroxy-1,1-dioxido-2H-1,2-benzothiazin-2-yl)acetyl]benzonitrile (pH not specified in the publication, temperature not specified in the publication) [Mus musculus]; 0.0148 mM for (4-hydroxy-1,1-dioxido-2H-1,2-benzothiazin-3-yl)(phenyl)methanone (pH not specified in the publication, temperature not specified in the publication) [Homo sapiens]
Localisation: endoplasmic reticulum [Mus musculus, Homo sapiens]
Names used: 11beta-hydroxysteroid dehydrogenase 1 [Mus musculus, Homo sapiens]

Stanetty, C.; Czollner, L.; Koller, I.; Shah, P.; Gaware, R.; Cunha, T.D.; Odermatt, A.; Jordis, U.; Kosma, P.; Classen-Houben, D. Synthesis of novel 3-amino and 29-hydroxamic acid derivatives of glycyrrhetinic acid as selective 11beta-hydroxysteroid dehydrogenase 2 inhibitors (2010), Bioorg. Med. Chem., 18, 7522-7541.
Organisms: Homo sapiens
Protein: HSD11B1 (P28845)
Substrates and products: cortisone + NADPH + H+ -> cortisol + NADP+
Cofactors: NADP+
Inhibitors (-): (3alpha,18beta,20beta)-11-oxo-3-trifluoromethylsulfonylaminoolean-12-en-29-oic acid; (3alpha,18beta,20beta)-3-(acetylamino)-11-oxo-olean-12-en-29-oicacid; (3alpha,18beta,20beta)-3-methoxyamino-11-oxo-olean-12-en-29-oic acid; (3alpha,18beta,20beta)-3-methylsulfonylamino-11-oxo-olean-12-en-29-oic acid; (3beta)-3-(acetyloxy)-11-oxoolean-12-en-30-oic acid; (3beta)-3-hydroxy-11-oxoolean-12-en-30-amide; (3beta)-N,3-dihydroxy-11-oxoolean-12-en-30-amide; (3beta,18beta,20beta)-11-oxo-3-succinylamino-olean-12-en-29-oic acid; (3beta,18beta,20beta)-11-oxo-3-trifluoromethylsulfonylaminoolean-12-en-29-oic acid; (3beta,18beta,20beta)-3,N-dihydroxy-N-methyl-11-oxo-olean-12-en-29-amide; (3beta,18beta,20beta)-3-(2-carboxy-ethylsulfonylamino)-11-oxoolean-12-en-29-oic acid; (3beta,18beta,20beta)-3-(2-methoxycarbonyl-ethylsulfonylamino)-11-oxo-olean-12-en-29-oic acid; (3beta,18beta,20beta)-3-(acetylamino)-11-oxo-olean-12-en-29-oic acid; (3beta,18beta,20beta)-3-acetoxy-N-hydroxy-11-oxo-olean-12-en-29-amide; (3beta,18beta,20beta)-3-acetoxy-N-methoxy-11-oxo-olean-12-en-29-amide; (3beta,18beta,20beta)-3-acetoxy-N-methyl-N-hydroxy-11-oxoolean-12-en-29-amide; (3beta,18beta,20beta)-3-acetylamino-N-hydroxy-N-methyl-11-oxoolean-12-en-29-amide; (3beta,18beta,20beta)-3-amino-11-oxoolean-12-en-29-oic acid, diphenylmethyl ester; (3beta,18beta,20beta)-3-hydroxy-N-methoxy-11-oxo-olean-12-en-29-amide; (3beta,18beta,20beta)-3-methoxyamino-11-oxo-olean-12-en-29-oic acid; (3beta,18beta,20beta)-3-methylsulfonylamino-11-oxo-olean-12-en-29-oic acid; (3beta,18beta,20beta)-N-hydroxy-N-methyl-11-oxo-3-[(trifluoromethylsulfonyl)amino]-olean-12-en-29-amide; (3beta,18beta,20beta)-N-hydroxy-N-methyl-3-methoxyamino-11-oxo-olean-12-en-29-amide; (3E)-3-(methoxyimino)-11-oxoolean-12-en-30-oic acid; 3,11-dioxoolean-12-en-30-oic acid; carbenoxolone; glycyrrhetinic acid
IC50: for (3beta,18beta,20beta)-3-(2-methoxycarbonyl-ethylsulfonylamino)-11-oxo-olean-12-en-29-oic acid (1% residual activity at 0,001 mM, pH not specified in the publication, 37°C); for carbenoxolone (12% residual activity at 0,001 mM, pH not specified in the publication, 37°C); for (3beta,18beta,20beta)-3-amino-11-oxoolean-12-en-29-oic acid, diphenylmethyl ester (15% residual activity at 0,001 mM, pH not specified in the publication, 37°C); for (3alpha,18beta,20beta)-3-methylsulfonylamino-11-oxo-olean-12-en-29-oic acid (32% residual activity at 0,0002 mM, pH not specified in the publication, 37°C); for (3beta,18beta,20beta)-3-acetoxy-N-methoxy-11-oxo-olean-12-en-29-amide (38% residual activity at 0,001 mM, pH not specified in the publication, 37°C); for (3alpha,18beta,20beta)-3-(acetylamino)-11-oxo-olean-12-en-29-oicacid (4% residual activity at 0,001 mM, pH not specified in the publication, 37°C); for (3beta,18beta,20beta)-3-(2-carboxy-ethylsulfonylamino)-11-oxoolean-12-en-29-oic acid (5% residual activity at 0,001 mM, pH not specified in the publication, 37°C); for (3beta,18beta,20beta)-3-methylsulfonylamino-11-oxo-olean-12-en-29-oic acid (58% residual activity at 0,0002 mM, pH not specified in the publication, 37°C); for (3beta,18beta,20beta)-11-oxo-3-succinylamino-olean-12-en-29-oic acid (6% residual activity at 0,001 mM, pH not specified in the publication, 37°C); for (3beta,18beta,20beta)-3,N-dihydroxy-N-methyl-11-oxo-olean-12-en-29-amide (71% residual activity at 0,0002 mM, pH not specified in the publication, 37°C); for (3beta,18beta,20beta)-N-hydroxy-N-methyl-11-oxo-3-[(trifluoromethylsulfonyl)amino]-olean-12-en-29-amide (71% residual activity at 0,0002 mM, pH not specified in the publication, 37°C); for (3beta,18beta,20beta)-3-acetylamino-N-hydroxy-N-methyl-11-oxoolean-12-en-29-amide (72% residual activity at 0,0002 mM, pH not specified in the publication, 37°C); for (3beta,18beta,20beta)-11-oxo-3-trifluoromethylsulfonylaminoolean-12-en-29-oic acid (87% residual activity at 0,0002 mM, pH not specified in the publication, 37°C); for (3beta)-3-hydroxy-11-oxoolean-12-en-30-amide (9% residual activity at 0,001 mM, pH not specified in the publication, 37°C); for (3beta,18beta,20beta)-N-hydroxy-N-methyl-3-methoxyamino-11-oxo-olean-12-en-29-amide (93% residual activity at 0,0002 mM, pH not specified in the publication, 37°C); for (3alpha,18beta,20beta)-11-oxo-3-trifluoromethylsulfonylaminoolean-12-en-29-oic acid (99% residual activity at 0,0002 mM, pH not specified in the publication, 37°C); 0.0000427 mM for (3beta,18beta,20beta)-3-methoxyamino-11-oxo-olean-12-en-29-oic acid (pH not specified in the publication, 37°C); 0.0000619 mM for (3alpha,18beta,20beta)-3-methoxyamino-11-oxo-olean-12-en-29-oic acid (pH not specified in the publication, 37°C); 0.000619 mM for 3,11-dioxoolean-12-en-30-oic acid (pH not specified in the publication, 37°C); 0.000626 mM for (3beta,18beta,20beta)-3-acetoxy-N-hydroxy-11-oxo-olean-12-en-29-amide (pH not specified in the publication, 37°C); 0.000778 mM for glycyrrhetinic acid (pH not specified in the publication, 37°C); 0.000825 mM for (3beta,18beta,20beta)-3-(acetylamino)-11-oxo-olean-12-en-29-oic acid (pH not specified in the publication, 37°C); 0.000929 mM for (3beta,18beta,20beta)-3-hydroxy-N-methoxy-11-oxo-olean-12-en-29-amide (pH not specified in the publication, 37°C); 0.001012 mM for (3beta,18beta,20beta)-3-acetoxy-N-methyl-N-hydroxy-11-oxoolean-12-en-29-amide (pH not specified in the publication, 37°C); 0.001157 mM for (3beta)-N,3-dihydroxy-11-oxoolean-12-en-30-amide (pH not specified in the publication, 37°C); 0.001508 mM for (3E)-3-(methoxyimino)-11-oxoolean-12-en-30-oic acid (pH not specified in the publication, 37°C); 0.007138 mM for (3beta)-3-(acetyloxy)-11-oxoolean-12-en-30-oic acid (pH not specified in the publication, 37°C)
Cloning: expressed in HEK-293 cell
Names used: 11beta-hydroxysteroid dehydrogenase 1

Feng, Y.; Huang, S.L.; Dou, W.; Zhang, S.; Chen, J.H.; Shen, Y.; Shen, J.H.; Leng, Y. Emodin, a natural product, selectively inhibits 11beta-hydroxysteroid dehydrogenase type 1 and ameliorates metabolic disorder in diet-induced obese mice (2010), Br. J. Pharmacol., 161, 113-126.
Organisms: Homo sapiens, Mus musculus
Protein: HSD11B1 (P28845) [Homo sapiens]
Substrates and products: cortisone + NADPH + H+ -> cortisol + NADP+ [Mus musculus, Homo sapiens]
Inhibitors (-): 3-methylchrysazin [Homo sapiens, Mus musculus]; Aloe-emodin [Homo sapiens, Mus musculus]; emodin [Homo sapiens, Mus musculus]; Rhein [Mus musculus]; rheochrysidin [Homo sapiens, Mus musculus]
IC50: 0.000081 mM for rheochrysidin (pH 7.4, 37°C) [Mus musculus]; 0.000086 mM for emodin (pH 7.4, 37°C) [Mus musculus]; 0.000098 mM for Aloe-emodin (pH 7.4, 37°C) [Mus musculus]; 0.000186 mM for emodin (pH 7.4, 37°C) [Homo sapiens]; 0.0004 mM for 3-methylchrysazin (pH 7.4, 37°C) [Mus musculus]; 0.000542 mM for rheochrysidin (pH 7.4, 37°C) [Homo sapiens]; 0.000879 mM for Aloe-emodin (pH 7.4, 37°C) [Homo sapiens]; 0.00284 mM for Rhein (pH 7.4, 37°C) [Mus musculus]; 0.00354 mM for 3-methylchrysazin (pH 7.4, 37°C) [Homo sapiens]
Cloning: expressed in HEK-293 cell [Mus musculus, Homo sapiens]
Names used: 11beta-hydroxysteroid dehydrogenase type 1 [Mus musculus, Homo sapiens]

Xu, D.; Sheng, Y.; Zhou, Z.Y.; Liu, R.; Leng, Y.; Liu, J.K. Sesquiterpenes from cultures of the basidiomycete Clitocybe conglobata and their 11 beta-hydroxysteroid dehydrogenase inhibitory activity (2009), Chem. Pharm. Bull., 57, 433-435.
Organisms: Homo sapiens, Mus musculus
Substrates and products: cortisone + NADPH + H+ -> cortisol + NADP+ [Mus musculus, Homo sapiens]
Cofactors: NADP+ [Mus musculus, Homo sapiens]
Inhibitors (-): (4aS,5R,8aR)-5,6-bis(hydroxymethyl)-1,1,4a-trimethyl-1,2,3,4,4a,5,8,8a-octahydronaphthalen-2-ol [Homo sapiens, Mus musculus]; (4aS,5S,8aR)-5-(hydroxymethyl)-1,1,4a,6-tetramethyl-1,2,3,4,4a,5,8,8a-octahydronaphthalen-2-ol [Homo sapiens, Mus musculus]; (4aS,5S,8aR)-5-(hydroxymethyl)-1,1,4a,6-tetramethyl-3,4,4a,5,8,8a-hexahydronaphthalen-2(1H)-one [Homo sapiens, Mus musculus]; glycyrrhizininc acid [Homo sapiens, Mus musculus]
IC50: for (4aS,5S,8aR)-5-(hydroxymethyl)-1,1,4a,6-tetramethyl-3,4,4a,5,8,8a-hexahydronaphthalen-2(1H)-one (IC50 = 0.0017 mg/ml, pH not specified in the publication, temperature not specified in the publication) [Homo sapiens]; for (4aS,5R,8aR)-5,6-bis(hydroxymethyl)-1,1,4a-trimethyl-1,2,3,4,4a,5,8,8a-octahydronaphthalen-2-ol (IC50 = 0.0032 mg/ml, pH not specified in the publication, temperature not specified in the publication) [Homo sapiens]; for (4aS,5S,8aR)-5-(hydroxymethyl)-1,1,4a,6-tetramethyl-1,2,3,4,4a,5,8,8a-octahydronaphthalen-2-ol (IC50 = 0.008 mg/ml, pH not specified in the publication, temperature not specified in the publication) [Homo sapiens]; for (4aS,5S,8aR)-5-(hydroxymethyl)-1,1,4a,6-tetramethyl-3,4,4a,5,8,8a-hexahydronaphthalen-2(1H)-one (IC50 = 0.0107 mg/ml, pH not specified in the publication, temperature not specified in the publication) [Mus musculus]; for (4aS,5S,8aR)-5-(hydroxymethyl)-1,1,4a,6-tetramethyl-1,2,3,4,4a,5,8,8a-octahydronaphthalen-2-ol (IC50 = 0.0194 mg/ml, pH not specified in the publication, temperature not specified in the publication) [Mus musculus]; for (4aS,5R,8aR)-5,6-bis(hydroxymethyl)-1,1,4a-trimethyl-1,2,3,4,4a,5,8,8a-octahydronaphthalen-2-ol (IC50 = 0.0241 mg/ml, pH not specified in the publication, temperature not specified in the publication) [Mus musculus]; 0.0000186 mM for glycyrrhizininc acid (pH not specified in the publication, temperature not specified in the publication) [Homo sapiens]; 0.0000295 mM for glycyrrhizininc acid (pH not specified in the publication, temperature not specified in the publication) [Mus musculus]
Localisation: microsome [Mus musculus, Homo sapiens]
Cloning: expressed in HEK-293 cell [Mus musculus]; overexpressed in HEK-293 cell [Homo sapiens]
Names used: 11beta-hydroxysteroid dehydrogenase 1 [Mus musculus, Homo sapiens]

Su, X.; Pradaux-Caggiano, F.; Thomas, M.P.; Szeto, M.W.; Halem, H.A.; Culler, M.D.; Vicker, N.; Potter, B.V. Discovery of adamantyl ethanone derivatives as potent 11beta-hydroxysteroid dehydrogenase type 1 (11beta-HSD1) inhibitors (2010), ChemMedChem, 5, 1026-1044.
Organisms: Homo sapiens
Protein: HSD11B1 (P28845)
Substrates and products: cortisone + NADPH + H+ -> cortisol + NADP+
Inhibitors (-): 1-(2,4-dichlorophenyl)-2-(2-methylbenzo[d]thiazol-5-ylamino)-ethanone; 1-(4-chlorophenyl)-2-(2-methylbenzo[d]thiazol-5-ylamino)ethanone; 1-adamantan-1-yl-2-(2,4-dichloro-benzylsulfanyl)ethanone; 1-adamantan-1-yl-2-(2,4-dichloro-phenylmethanesulfonyl)ethanone; 1-adamantan-1-yl-2-(2-chloro-benzylsulfanyl)ethanone; 1-adamantan-1-yl-2-(2-chloro-phenylmethanesulfinyl)ethanone; 1-adamantan-1-yl-2-(2-chloro-phenylmethanesulfonyl)ethanone; 1-adamantan-1-yl-2-(2-methylbenzothiazol-5-ylamino)ethanone; 1-adamantan-1-yl-2-(2-methylbenzothiazol-5-yloxy)ethanone; 1-adamantan-1-yl-2-(3,4-dimethoxy-benzyloxy)ethanone; 1-adamantan-1-yl-2-(3,4-dimethoxy-phenoxy)ethanone; 1-adamantan-1-yl-2-(3-methylbenzylsulfanyl)ethanone; 1-adamantan-1-yl-2-(3-trifluoromethyl-phenoxy)ethanone; 1-adamantan-1-yl-2-(3-trifluoromethylbenzyloxy)ethanone; 1-adamantan-1-yl-2-(4-chloro-benzenesulfinyl)ethanone; 1-adamantan-1-yl-2-(4-chloro-benzenesulfonyl)ethanone; 1-adamantan-1-yl-2-(4-chloro-benzyloxy)ethanone; 1-adamantan-1-yl-2-(4-chloro-benzylsulfanyl)ethanone; 1-adamantan-1-yl-2-(4-chloro-phenoxy)ethanone; 1-adamantan-1-yl-2-(4-chloro-phenylmethanesulfinyl)ethanone; 1-adamantan-1-yl-2-(4-chloro-phenylmethanesulfonyl)ethanone; 1-adamantan-1-yl-2-(4-chloro-phenylsulfanyl)ethanone; 1-adamantan-1-yl-2-(4-methoxy-benzyloxy)ethanone; 1-adamantan-1-yl-2-(4-methylbenzyloxy)ethanone; 1-adamantan-1-yl-2-(4-tert-butyl-phenylmethanesulfinyl)ethanone; 1-adamantan-1-yl-2-(4-tert-butyl-phenylmethanesulfonyl)ethanone; 1-adamantan-1-yl-2-(4-tert-butylbenzylsulfanyl)ethanone; 1-adamantan-1-yl-2-(4-trifluoromethyl-phenoxy)ethanone; 1-adamantan-1-yl-2-(4-trifluoromethylbenzyloxy)ethanone; 1-adamantan-1-yl-2-(biphenyl-4-ylmethoxy)ethanone; 1-adamantan-1-yl-2-(biphenyl-4-yloxy)ethanone; 1-adamantan-1-yl-2-(toluene-4-sulfinyl)ethanone; 1-adamantan-1-yl-2-(toluene-4-sulfonyl)ethanone; 1-adamantan-1-yl-2-m-tolylmethanesulfonyl-ethanone; 1-adamantan-1-yl-2-p-tolyloxy-ethanone; 1-adamantan-1-yl-2-p-tolylsulfanyl-ethanone; 2-[4-(2-adamantan-1-yl-2-oxoethoxy)phenyl]-N,N-dimethyl-acetamide; 2-[4-(2-adamantan-1-yl-2-oxoethoxy)phenyl]-N-benzyl-acetamide; 2-[4-(2-adamantan-1-yl-2-oxoethoxy)phenyl]-N-ethyl-acetamide; 2-[4-(2-adamantan-1-yl-2-oxoethoxy)phenyl]-N-furan-2-ylmethyl-acetamide; 2-[4-(2-adamantan-1-yl-2-oxoethoxy)phenyl]-N-isopropyl-acetamide; 2-[4-(2-adamantan-1-yl-2-oxoethoxy)phenyl]-N-methyl-acetamide; 2-[4-(2-adamantan-1-yl-2-oxoethoxy)phenyl]-N-phenyl-acetamide; 2-[4-(2-adamantan-1-yl-2-oxoethoxy)phenyl]-N-tert-butyl-acetamide; 2-[4-(2-adamantan-1-yl-2-oxoethoxy)phenyl]acetamide; 3-(2-adamantan-1-yl-2-oxoethanesulfinyl)-N,N-dimethylbenzamide; 3-(2-adamantan-1-yl-2-oxoethanesulfonyl)-N,N-dimethylbenzamide; 3-(2-adamantan-1-yl-2-oxoethoxy)-N-benzylbenzamide; 3-(2-adamantan-1-yl-2-oxoethoxy)-N-ethylbenzamide; 3-(2-adamantan-1-yl-2-oxoethoxy)-N-furan-2-ylmethylbenzamide; 3-(2-adamantan-1-yl-2-oxoethoxy)-N-isopropylbenzamide; 3-(2-adamantan-1-yl-2-oxoethoxy)-N-methylbenzamide; 3-(2-adamantan-1-yl-2-oxoethoxy)-N-phenylbenzamide; 3-(2-adamantan-1-yl-2-oxoethoxy)-N-tert-butylbenzamide; 3-(2-adamantan-1-yl-2-oxoethoxy)benzamide; 3-(2-adamantan-1-yl-2-oxoethoxy)benzoic acid; 3-(2-adamantan-1-yl-2-oxoethoxy)benzoic acid methyl ester; 3-[[2-(adamantan-1-yl)-2-oxoethyl]sulfanyl]-N,N-dimethyl benzamide; 3-[[2-(adamantan-1-yl)-2-oxoethyl]sulfanyl]-N-methylbenzamide; 4-(2-adamantan-1-yl-2-oxoethoxy)-N,N-diethylbenzamide; 4-(2-adamantan-1-yl-2-oxoethoxy)-N-benzylbenzamide; 4-(2-adamantan-1-yl-2-oxoethoxy)-N-ethylbenzamide; 4-(2-adamantan-1-yl-2-oxoethoxy)-N-furan-2-ylmethylbenzamide; 4-(2-adamantan-1-yl-2-oxoethoxy)-N-isopropylbenzamide; 4-(2-adamantan-1-yl-2-oxoethoxy)-N-methylbenzamide; 4-(2-adamantan-1-yl-2-oxoethoxy)-N-phenylbenzamide; 4-(2-adamantan-1-yl-2-oxoethoxy)-N-tert-butylbenzamide; 4-(2-adamantan-1-yl-2-oxoethoxy)benzamide; 4-(2-adamantan-1-yl-2-oxoethoxy)benzoic acid; 4-(2-adamantan-1-yl-2-oxoethoxy)benzoic acid methyl ester; 4-(2-adamantan-1-yl-2-oxoethoxymethyl)-N,N-dimethylbenzamide
Inhibitors (-): 4-(2-adamantan-1-yl-2-oxoethoxymethyl)-N-benzylbenzamide; 4-(2-adamantan-1-yl-2-oxoethoxymethyl)-N-methylbenzamide; 4-(2-adamantan-1-yl-2-oxoethoxymethyl)benzamide; 4-(2-adamantan-1-yl-2-oxoethoxymethyl)benzoic acid; 4-(2-adamantan-1-yl-2-oxoethoxymethyl)benzoic acid methyl ester; N-[3-(2-adamantan-1-yl-2-oxoethanesulfinyl)phenyl]acetamide; N-[3-(2-adamantan-1-yl-2-oxoethanesulfonyl)phenyl]acetamide; N-[3-(2-adamantan-1-yl-2-oxoethoxy)phenyl]acetamide; N-[3-(2-adamantan-1-yl-2-oxoethylsulfanyl)phenyl]acetamide; N-[4-(2-adamantan-1-yl-2-oxoethanesulfinyl)phenyl]acetamide; N-[4-(2-adamantan-1-yl-2-oxoethanesulfonyl)phenyl]acetamide; N-[4-(2-adamantan-1-yl-2-oxoethoxy)-2-chloro-phenyl]acetamide; N-[4-(2-adamantan-1-yl-2-oxoethoxy)-2-fluoro-phenyl]acetamide; N-[4-(2-adamantan-1-yl-2-oxoethoxy)-2-methyl-phenyl]acetamide; N-[4-(2-adamantan-1-yl-2-oxoethoxy)-3-chloro-phenyl]acetamide; N-[4-(2-adamantan-1-yl-2-oxoethoxy)-3-methyl-phenyl]acetamide; N-[4-(2-adamantan-1-yl-2-oxoethoxy)phenyl]acetamide; N-[4-(2-adamantan-1-yl-2-oxoethylamino)phenyl]acetamide; N-[4-(2-adamantan-1-yl-2-oxoethylsulfanyl)phenyl]acetamide; [4-(2-adamantan-1-yl-2-oxoethoxy)phenyl]acetic acid; [4-(2-Adamantan-1-yl-2-oxoethoxy)phenyl]acetic acid methyl ester
IC50: for 1-adamantan-1-yl-2-(2-chloro-benzylsulfanyl)ethanone (24% inhibition at 0.001 mM, pH not specified in the publication, 37°C); for 4-(2-adamantan-1-yl-2-oxoethoxy)benzoic acid methyl ester (25% inhibition at 0.001 mM, pH not specified in the publication, 37°C); for 1-adamantan-1-yl-2-(3-methylbenzylsulfanyl)ethanone (26% inhibition at 0.001 mM, pH not specified in the publication, 37°C); for 1-adamantan-1-yl-2-(3-trifluoromethylbenzyloxy)ethanone (31% inhibition at 0.001 mM, pH not specified in the publication, 37°C); for 1-adamantan-1-yl-2-(4-trifluoromethylbenzyloxy)ethanone (35% inhibition at 0.001 mM, pH not specified in the publication, 37°C); for 1-adamantan-1-yl-2-(biphenyl-4-ylmethoxy)ethanone (38% inhibition at 0.001 mM, pH not specified in the publication, 37°C); for 2-[4-(2-adamantan-1-yl-2-oxoethoxy)phenyl]-N-furan-2-ylmethyl-acetamide (4% inhibition at 0.001 mM, pH not specified in the publication, 37°C); for 2-[4-(2-adamantan-1-yl-2-oxoethoxy)phenyl]-N-tert-butyl-acetamide (45% inhibition at 0.001 mM, pH not specified in the publication, 37°C); for 1-adamantan-1-yl-2-m-tolylmethanesulfonyl-ethanone (45% inhibition at 0.001 mM, pH not specified in the publication, 37°C); for 1-adamantan-1-yl-2-(3-trifluoromethyl-phenoxy)ethanone (46% inhibition at 0.001 mM, pH not specified in the publication, 37°C); for N-[4-(2-adamantan-1-yl-2-oxoethoxy)-2-chloro-phenyl]acetamide (49% inhibition at 0.001 mM, pH not specified in the publication, 37°C); for 1-adamantan-1-yl-2-(4-chloro-benzyloxy)ethanone (53% inhibition at 0.001 mM, pH not specified in the publication, 37°C); for 4-(2-adamantan-1-yl-2-oxoethoxymethyl)benzoic acid methyl ester (55% inhibition at 0.001 mM, pH not specified in the publication, 37°C); for 1-adamantan-1-yl-2-(4-chloro-benzenesulfonyl)ethanone (56% inhibition at 0.001 mM, pH not specified in the publication, 37°C); for 3-(2-adamantan-1-yl-2-oxoethoxy)-N-tert-butylbenzamide (59% inhibition at 0.001 mM, pH not specified in the publication, 37°C); for 1-adamantan-1-yl-2-(4-tert-butyl-phenylmethanesulfinyl)ethanone (60% inhibition at 0.001 mM, pH not specified in the publication, 37°C); for N-[4-(2-adamantan-1-yl-2-oxoethoxy)-3-chloro-phenyl]acetamide (61% inhibition at 0.001 mM, pH not specified in the publication, 37°C); for 4-(2-adamantan-1-yl-2-oxoethoxy)-N-methylbenzamide (63% inhibition at 0.001 mM, pH not specified in the publication, 37°C); for 2-[4-(2-adamantan-1-yl-2-oxoethoxy)phenyl]-N-isopropyl-acetamide (63% inhibition at 0.001 mM, pH not specified in the publication, 37°C); for 4-(2-adamantan-1-yl-2-oxoethoxymethyl)benzamide (63% inhibition at 0.001 mM, pH not specified in the publication, 37°C); for 1-adamantan-1-yl-2-(2,4-dichloro-benzylsulfanyl)ethanone (68% inhibition at 0.001 mM, pH not specified in the publication, 37°C); for N-[4-(2-adamantan-1-yl-2-oxoethoxy)-2-methyl-phenyl]acetamide (68% inhibition at 0.001 mM, pH not specified in the publication, 37°C); for 1-adamantan-1-yl-2-(4-tert-butylbenzylsulfanyl)ethanone (68% inhibition at 0.001 mM, pH not specified in the publication, 37°C); for 4-(2-adamantan-1-yl-2-oxoethoxy)-N-furan-2-ylmethylbenzamide (69% inhibition at 0.001 mM, pH not specified in the publication, 37°C); for 4-(2-adamantan-1-yl-2-oxoethoxymethyl)-N-benzylbenzamide (69% inhibition at 0.001 mM, pH not specified in the publication, 37°C); for 1-adamantan-1-yl-2-(4-chloro-benzylsulfanyl)ethanone (74% inhibition at 0.001 mM, pH not specified in the publication, 37°C); 0.000056 mM for 4-(2-adamantan-1-yl-2-oxoethoxymethyl)-N,N-dimethylbenzamide (pH not specified in the publication, 37°C); 0.000057 mM for 3-(2-adamantan-1-yl-2-oxoethanesulfinyl)-N,N-dimethylbenzamide (pH not specified in the publication, 37°C); 0.000058 mM for N-[4-(2-adamantan-1-yl-2-oxoethanesulfonyl)phenyl]acetamide (pH not specified in the publication, 37°C); 0.000058 mM for 2-[4-(2-adamantan-1-yl-2-oxoethoxy)phenyl]-N,N-dimethyl-acetamide (pH not specified in the publication, 37°C); 0.000068 mM for 3-(2-adamantan-1-yl-2-oxoethoxy)-N-methylbenzamide (pH not specified in the publication, 37°C)
IC50: 0.000069 mM for 3-(2-adamantan-1-yl-2-oxoethanesulfonyl)-N,N-dimethylbenzamide (pH not specified in the publication, 37°C); 0.000074 mM for 4-(2-adamantan-1-yl-2-oxoethoxy)benzoic acid (pH not specified in the publication, 37°C); 0.000078 mM for 3-(2-adamantan-1-yl-2-oxoethoxy)benzoic acid methyl ester (pH not specified in the publication, 37°C); 0.00009 mM for N-[4-(2-adamantan-1-yl-2-oxoethylamino)phenyl]acetamide (pH not specified in the publication, 37°C); 0.000094 mM for 2-[4-(2-adamantan-1-yl-2-oxoethoxy)phenyl]-N-methyl-acetamide (pH not specified in the publication, 37°C); 0.000105 mM for N-[3-(2-adamantan-1-yl-2-oxoethanesulfinyl)phenyl]acetamide (pH not specified in the publication, 37°C); 0.000117 mM for 4-(2-adamantan-1-yl-2-oxoethoxy)benzamide (pH not specified in the publication, 37°C); 0.000122 mM for 1-adamantan-1-yl-2-(2-chloro-phenylmethanesulfinyl)ethanone (pH not specified in the publication, 37°C); 0.000124 mM for 3-[[2-(adamantan-1-yl)-2-oxoethyl]sulfanyl]-N-methylbenzamide (pH not specified in the publication, 37°C); 0.000128 mM for 1-adamantan-1-yl-2-(2-chloro-phenylmethanesulfonyl)ethanone (pH not specified in the publication, 37°C); 0.000146 mM for 3-[[2-(adamantan-1-yl)-2-oxoethyl]sulfanyl]-N,N-dimethyl benzamide (pH not specified in the publication, 37°C); 0.000151 mM for N-[4-(2-adamantan-1-yl-2-oxoethanesulfinyl)phenyl]acetamide (pH not specified in the publication, 37°C); 0.000153 mM for 3-(2-adamantan-1-yl-2-oxoethoxy)benzoic acid (pH not specified in the publication, 37°C); 0.000167 mM for N-[3-(2-adamantan-1-yl-2-oxoethanesulfonyl)phenyl]acetamide (pH not specified in the publication, 37°C); 0.000171 mM for 1-adamantan-1-yl-2-(2,4-dichloro-phenylmethanesulfonyl)ethanone (pH not specified in the publication, 37°C); 0.000204 mM for 2-[4-(2-adamantan-1-yl-2-oxoethoxy)phenyl]acetamide (pH not specified in the publication, 37°C); 0.000211 mM for N-[4-(2-adamantan-1-yl-2-oxoethoxy)phenyl]acetamide (pH not specified in the publication, 37°C); 0.000229 mM for 3-(2-adamantan-1-yl-2-oxoethoxy)-N-furan-2-ylmethylbenzamide (pH not specified in the publication, 37°C); 0.000231 mM for 1-adamantan-1-yl-2-(4-chloro-phenylmethanesulfinyl)ethanone (pH not specified in the publication, 37°C); 0.00025 mM for 4-(2-adamantan-1-yl-2-oxoethoxymethyl)-N-methylbenzamide (pH not specified in the publication, 37°C); 0.000283 mM for 4-(2-adamantan-1-yl-2-oxoethoxy)-N-phenylbenzamide (pH not specified in the publication, 37°C); 0.000285 mM for N-[3-(2-adamantan-1-yl-2-oxoethoxy)phenyl]acetamide (pH not specified in the publication, 37°C); 0.000296 mM for 1-adamantan-1-yl-2-(4-methoxy-benzyloxy)ethanone (pH not specified in the publication, 37°C); 0.000302 mM for 1-adamantan-1-yl-2-(2-methylbenzothiazol-5-ylamino)ethanone (pH not specified in the publication, 37°C); 0.000313 mM for N-[4-(2-adamantan-1-yl-2-oxoethylsulfanyl)phenyl]acetamide (pH not specified in the publication, 37°C); 0.000339 mM for 1-adamantan-1-yl-2-(3,4-dimethoxy-benzyloxy)ethanone (pH not specified in the publication, 37°C); 0.000343 mM for 3-(2-adamantan-1-yl-2-oxoethoxy)-N-ethylbenzamide (pH not specified in the publication, 37°C); 0.000359 mM for 4-(2-adamantan-1-yl-2-oxoethoxymethyl)benzoic acid (pH not specified in the publication, 37°C); 0.000382 mM for 4-(2-adamantan-1-yl-2-oxoethoxy)-N-ethylbenzamide (pH not specified in the publication, 37°C); 0.0004 mM for [4-(2-adamantan-1-yl-2-oxoethoxy)phenyl]acetic acid (pH not specified in the publication, 37°C); 0.000443 mM for 1-adamantan-1-yl-2-(toluene-4-sulfinyl)ethanone (pH not specified in the publication, 37°C); 0.000472 mM for 2-[4-(2-adamantan-1-yl-2-oxoethoxy)phenyl]-N-benzyl-acetamide (pH not specified in the publication, 37°C); 0.000527 mM for 3-(2-adamantan-1-yl-2-oxoethoxy)-N-benzylbenzamide (pH not specified in the publication, 37°C); 0.000594 mM for 4-(2-adamantan-1-yl-2-oxoethoxy)-N-isopropylbenzamide (pH not specified in the publication, 37°C); 0.000668 mM for 1-adamantan-1-yl-2-(toluene-4-sulfonyl)ethanone (pH not specified in the publication, 37°C)